TRNA-queuosine biosynthesis in Prochlorococcus marinus (strain MIT 9515)

Class: tRNA modification

Member: S-adenosylmethionine:tRNA ribosyltransferase-isomerase, gene queA (P9515_04671), UniProt A2BV65, EC 2.4.99.17
  7-aminomethyl-7-carbaguanosine(34) in tRNA + S-adenosyl-L-methionine = epoxyqueuosine(34) in tRNA + adenine + L-methionine + 2 H(+) [RHEA:32155]
  Location: Cytoplasm
  Evidence for the pathway: by sequence model
Member: NADPH-dependent 7-cyano-7-deazaguanine reductase, gene queF (P9515_16401), UniProt A2BYI6, EC 1.7.1.13
  7-aminomethyl-7-carbaguanine + 2 NADP(+) = 7-cyano-7-carbaguanine + 2 NADPH + 3 H(+) [RHEA:13409]
  Location: Cytoplasm
  Function: Catalyzes the NADPH-dependent reduction of 7-cyano-7-deazaguanine (preQ0) to 7-aminomethyl-7-deazaguanine (preQ1).
  Evidence for the pathway: by sequence model
Member: Queuine tRNA-ribosyltransferase, gene tgt (P9515_03041), UniProt A2BUQ2, EC 2.4.2.29
  7-aminomethyl-7-carbaguanine + guanosine(34) in tRNA = 7-aminomethyl-7-carbaguanosine(34) in tRNA + guanine [RHEA:24104]
  Cofactors: Zn(2+)
  Function: Catalyzes the base-exchange of a guanine (G) residue with the queuine precursor 7-aminomethyl-7-deazaguanine (PreQ1) at position 34 (anticodon wobble position) in tRNAs with GU(N) anticodons (tRNA-Asp, -Asn, -His and -Tyr). Catalysis occurs through a double-displacement mechanism. The nucleophile active site attacks the C1' of nucleotide 34 to detach the guanine base from the RNA, forming a covalent enzyme-RNA intermediate. The proton acceptor active site deprotonates the incoming PreQ1, allowing a nucleophilic attack on the C1' of the ribose to form the product. After dissociation, two additional enzymatic reactions on the tRNA convert PreQ1 to queuine (Q), resulting in the hypermodified nucleoside queuosine (7-(((4,5-cis-dihydroxy-2-cyclopenten-1-yl)amino)methyl)-7-deazaguanosine).
  Evidence for the pathway: by sequence model
